Text mining of the figure suggests these Homo sapiens genes: NLRP3, MPEG1, CACNA1E, PPR1, KCNN2, PAPSS2, SPHK2, KCNN3, KCNB1, CACNA1B

Caption: Hypothesis for state dependent regulation of motoneuron activity through the C-Bouton signaling ensemble. (A) C-boutons increase motoneuron firing frequency along a widow of the α-MN activity spectrum. (Ai) With low or transient physiological drive, m2 activation is not likely to mediate an effect on AHP duration or firing rate. (Aii,iii) As excitatory drive increases, persistent m2 receptor activation inhibits local CaV channels through a Gi/Go coupled pathway, preventing both the SK channel activation and Kv2.1 dephosphorylation. Thus, outward K+ current is reduced and neuronal firing rate is increased (relative to Bii and Biii) as illustrated with spike train below. (Aiv) m2-mediated effects on CaV channels are negated by prolonged or repeated membrane depolarization () as may occur during extremely strong or pathologic excitatory drive. Here, Ca2+ influx through N-type calcium channels activates SK channels to generate AHP and to dephosphorylate Kv2.1 to increase outward K+ current and reduce firing frequency, as illustrated with spike train below. (Bi–iii) As excitatory drive increases without C-bouton activity, the N-type Ca2+ influx activates SK channels to generate AHP. Thus, the outward K+ current maintains a lower firing frequency than in corresponding images in A. Spike trains illustrated below. (Biv) As in (Aiv), during prolonged or pathologic excitatory drive, N-type Ca2+ influx results in both SK channel activation and Kv2.1 dephosphorylation, thereby increasing outward K+ current and homeostatically decreasing firing rate, illustrated with spike train below. All spike trains depicted in this figure are added for illustrative purposes only and do not represent electrophysiological recordings or computer simulations.
Paper: Swimming against the tide: investigations of the C-bouton synapse. Adam S. Deardorff, et al. Front Neural Circuits. 2014;8:106. PMC4167003, F6
Pathway figure: Hypothesis for state dependent regulation of motoneuron activity through the C-Bouton signaling ensemble
